Disease: Van der Woude syndrome
KEGG disease H01927
Category: Congenital malformation

Van der Woude syndrome (VWS), the most frequent form of syndromic clefting, is a rare developmental, congenital malformation with autosomal dominant inheritance, high penetrance, and variable expressivity. Clinical manifestation includes bilateral midline lower lip pits, cleft lip, and cleft palate along with hypodontia. The other associated features of VWS which may or may not be present are hypoplasia, ankyloglossia, high arched palate, limb anomalies, congenital heart defects, and so forth. Popliteal pterygium syndrome (PPS) is an allelic syndrome of VWS. These syndromes emanate mainly from etiologic variants in IRF6 gene, though GRHL3 has been shown to be mutated in about 5% of VWS patients that lack etiologic variants in IRF6. Etiologic IRF6 variants account for over 70% of cases of VWS. The treatment of VWS patients includes all necessary surgical and multidisciplinary procedures for the correction of serious anomalies including clefts.

Genes
  (VWS1) IRF6 (interferon regulatory factor 6)
  (VWS2) GRHL3 (grainyhead like transcription factor 3)

Classification
  Human diseases in ICD-11 classification > 20 Developmental anomalies > Multiple developmental anomalies or syndromes > LD2F  Syndromes with multiple structural anomalies, without predominant body system involvement

Cross-references
  ICD-11: LD2F.1Y
  MeSH: C536528 C536529
  OMIM: 119300 606713

References
  Rizos M and Spyropoulos MN. Van der Woude syndrome: a review. Cardinal signs, epidemiology, associated features, differential diagnosis, expressivity, genetic counselling and treatment. Eur J Orthod 26:17-24 (2004) doi:10.1093/ejo/26.1.17
  Deshmukh PK et al. Van der woude syndrome with short review of the literature. Case Rep Dent 2014:871460 (2014) doi:10.1155/2014/871460
  Kondo S et al. Mutations in IRF6 cause Van der Woude and popliteal pterygium syndromes. Nat Genet 32:285-9 (2002) PMID:12219090 [IRF6]
  Peyrard-Janvid M et al. Dominant mutations in GRHL3 cause Van der Woude Syndrome and disrupt oral periderm development. Am J Hum Genet 94:23-32 (2014) PMID:24360809 [GRHL3]
